Organism: Ectopseudomonas oleovorans (Pseudomonas oleovorans)

Member: Medium-chain-fatty-acid--CoA ligase, gene alkK, UniProt Q00594, EC 6.2.1.2
  a medium-chain fatty acid + ATP + CoA = a medium-chain fatty acyl-CoA + AMP + diphosphate [RHEA:48340] PMID:1453953
  Location: Cytoplasm
  Evidence for the pathway: experimental (PMID:1453953)

Pathway: fatty acid metabolism (lipid metabolism) in Ectopseudomonas oleovorans (Pseudomonas oleovorans).
